RACK1 (Homo sapiens): relations recorded in PhosphoSitePlus

RACK1 has its phosphorylation controlled by ABL1 [PMID 19423701, 23652203, 25814448]; PRKAA1 [PMID 26549445, 34348973]; SRC [PMID 12400005, 15592455, 16849317, 17574549, 19423701, 20090780 and 5 more]; TYK2 [PMID 15240704].